N,N-dihydroxy-L-valine (cpd24544) in ModelSEED biochemistry

formula C5H10NO4, charge -1, mass 149.0; SMILES CC(C)[C@@H](C(=O)[O-])N(O)O; InChIKey VWRMUTKBDQWLAX-BYPYZUCNSA-M

Synonyms: (2S)-2-(dihydroxyamino)-3-methylbutanoate; N,N-dihydroxy-L-valinate; N,N-dihydroxy-L-valine anion; N,N-dihydroxy-L-valine(1-)

KEGG C20314; MetaCyc CPD-4863; ChEBI 61142

Formed in:
- NADPH + O2 + H+ + N-hydroxy-L-valine => H2O + NADP + N,N-dihydroxy-L-valine (rxn24038)
- O2 + Reduced flavin + N-hydroxy-L-valine <=> H2O + H+ + Flavin + N,N-dihydroxy-L-valine (rxn45599)
- O2 + N-hydroxy-L-valine + reduced [NADPH--hemoprotein reductase] <=> H2O + H+ + N,N-dihydroxy-L-valine + oxidized [NADPH--hemoprotein reductase] (rxn49961)
Consumed in:
- H+ + N,N-dihydroxy-L-valine => H2O + CO2 + Isobutyraldehyde oxime (rxn24040)